CDK13 (cyclin-dependent kinase 13)
Signalling relations curated in SPIKE. Organism: Homo sapiens.

Member of: CDKs (family)
Upstream: ATM regulates (effect not stated) CDK13 by phosphorylation [Matsuoka 2007, PMID 17525332]
Interacts with: ALK (Y2H) [PMID 17145710]; PRPF40A (IP) [PMID 15231748, 16713569]